# RUMGNA_00848 regulon

Organism: Eubacterium rectale ATCC 33656
Source: RegPrecise 3
Regulator type: Transcription factor
Size: 7 genes in 2 operons
Method: comparative genomics reconstruction; positions are relative to the first gene's start codon

Regulated operons:
Operon RUMGNA_00848-BH0652-BH0653-BH0653
  Sites: ACACCATGATGTATATAGTGTATATATAACACATAAACA at -67 (score 5.8); TGTATATAGTGTATATATAACACATAAACAGTTGATAAA at -58 (score 7)
  RUMGNA_00848 (EUBREC_2159): Transcriptional regulator, GntR family
  BH0652 (EUBREC_2158): ABC-type multidrug transport system, ATPase component
  BH0653 (EUBREC_2157): ABC-type multidrug transport system, permease component
  BH0653 (EUBREC_2156): ABC-type multidrug transport system, permease component
Operon RUMGNA_00848-BH0652-BH0653
  Sites: CGTTTGCCTTGAATATAATGTACTTGTACGATAAGTACA at -17 (score 5.3); TGAATATAATGTACTTGTACGATAAGTACATTAAAGAAC at -8 (score 5.6)
  RUMGNA_00848 (EUBREC_3591): Transcriptional regulator, GntR family
  BH0652 (EUBREC_3590): ABC-type multidrug transport system, ATPase component
  BH0653 (EUBREC_3589): ABC-type multidrug transport system, permease component

Biological process: Multidrug resistance; Multidrug efflux
Regulator family: GntR/Others
Regulator locus tag: EUBREC_2159, EUBREC_3591
Regulog: RUMGNA_00848 - Clostridia-3
